Automatic matches of the figure's words to Homo sapiens gene names (unchecked): CASP14, CASP9, CASP10, CASP12, CASP8, CASP7, AKT2, CASP1, BID, BAD, CASP5, CASP3, BCL2, AKT1, CASP6, CASP2, CASP4, AKT3

Caption: Proposed model for the inhibitory effects of Ocimum gratissimum extracts on the oxidative stress-induced cell apoptosis by affecting the mitochondrial pathway. Our data demonstrated that Ocimum gratissimum extract attenuates the H2O2-induced apoptosis of H9c2 myocardiac cells, which may be due to the inhibition of the tBid formation as well as the enhancement of PI3K/Akt survival signaling which includes the increase of antiapoptotic Bcl-2.
Paper: Ocimum gratissimum Aqueous Extract Protects H9c2 Myocardiac Cells from H2O2-Induced Cell Apoptosis through Akt Signalling. Mu-Jang Lee, et al. Evid Based Complement Alternat Med. 2011;2011:578060. PMC2952314, F6
Pathway figure: Proposed model for the inhibitory effects of Ocimum gratissimum extracts on the oxidative stress-induced cell apoptosis by affecting the mitochondrial pathway
